Clinical Landscape of PARP Inhibitors in Ovarian Cancer: Molecular Mechanisms and Clues to Overcome Resistance
Clinical Landscape of PARP Inhibitors in Ovarian Cancer: Molecular Mechanisms and Clues to Overcome Resistance. Satoru Kyo, et al. Cancers (Basel). 2022 May;14(10):2504. PMC9139943, F6

Various factors that involve PARPi resistance. PARPi resistance is conferred by proper repair of single strand breaks (SSBs) via PARP-dependent base excision repair (BER) or double strand breaks (DSBs) via homologous recombination repair (HRR), whereas DSBs cannot be repaired in the presence of the 53BP-Shieldin complex, which sequesters the PALB2-BRCA2-RAD51 complex, alternative repair molecules for HRR, conferring the HRD phenotype, leading to replication stress-induced fork collapse and cell death. Of various factors involved in PARPi resistance, seven representative causes are shown by numbers in red boxes that function to support the BER or HRR pathway. The acronyms are defined as follows: HRD, homologous recombination deficiency; HRP, homologous recombination proficiency; PALB2, partner and localizer of BRCA2; PARG, poly (ADP-ribose) glycohydrolase; RAD51, RAD51 recombinase; SLFN11, Schlafen family member 11; 53BP1, p53-binding protein 1.

Possible Homo sapiens genes, matched automatically to the figure's text: SSB, SLFN11, PARG, PALB2
Possible Mus musculus genes, matched automatically to the figure's text: Ssb, Parg, Palb2, Brca2
